MNXR193959: acyl-[acyl-carrier protein]--UDP-2-acetamido-3-amino-2,3-dideoxy-alpha-D-glucopyranose N-acyltransferase

Reaction: UDP-2-acetamido-3-amino-2,3-dideoxy-alpha-D-glucopyranose (MNXM1132917) + O-(S-3R-hydroxyhexadecanoylpantetheine-4'-phosphoryl)-L-serine residue (MNXM12847) = UDP-2-acetamido-2,3-dideoxy-3-{[(3R)-3-hydroxyhexadecanoyl]amino}-alpha-D-glucopyranose (MNXM1132948) + H(+) (MNXM1) + a soluble [acyl-carrier protein] (MNXM740695)
Mass and charge balanced.
Compounds:
- UDP-2-acetamido-3-amino-2,3-dideoxy-alpha-D-glucopyranose (MNXM1132917; chebi:184123), C17H27N4O16P2, charge -1, SMILES CC(=O)N[C@H]1[C@@H](OP(=O)([O-])OP(=O)([O-])OC[C@H]2O[C@@H](N3C=CC(=O)NC3=O)[C@H](O)[C@@H]2O)O[C@H](CO)[C@@H](O)[C@@H]1[NH3+]
- O-(S-3R-hydroxyhexadecanoylpantetheine-4'-phosphoryl)-L-serine residue (MNXM12847; chebi:78480), C30H55N3O10PS*2, charge -1, SMILES [*]N[C@@H](COP(=O)([O-])OCC(C)(C)[C@@H](O)C(=O)NCCC(=O)NCCSC(=O)C[C@H](O)CCCCCCCCCCCCC)C([*])=O
- UDP-2-acetamido-2,3-dideoxy-3-{[(3R)-3-hydroxyhexadecanoyl]amino}-alpha-D-glucopyranose (MNXM1132948; metacycM:CPD2B4Q-11), C33H56N4O18P2, charge -2, SMILES CCCCCCCCCCCCC[C@@H](O)CC(=O)N[C@H]1[C@H](O)[C@@H](CO)O[C@H](OP(=O)([O-])OP(=O)([O-])OC[C@H]2O[C@@H](N3C=CC(=O)NC3=O)[C@H](O)[C@@H]2O)[C@@H]1NC(C)=O
- H(+) (MNXM1; mnx:PROTON), H, charge 1, SMILES [H+]
- a soluble [acyl-carrier protein] (MNXM740695; metacycM:ACP), C14H25N3O8PS*2, charge -1, SMILES [*]N[C@@H](COP(=O)([O-])OCC(C)(C)[C@@H](O)C(=O)NCCC(=O)NCCS)C([*])=O
EC numbers: 2.3.1.305 (acyl-[acyl-carrier protein]--UDP-2-acetamido-3-amino-2,3-dideoxy-alpha-D-glucopyranose N-acyltransferase)

The same reaction in each source database:
- MetaCyc RXN2B4Q-48: a (3R)-3-hydroxyhexadecanoyl-[acp] + UDP-2-acetamido-3-amino-2,3-dideoxy-alpha-D-glucopyranose => UDP-2-acetamido-2,3-dideoxy-3-{[(3R)-3-hydroxyhexadecanoyl]amino}-alpha-D-glucopyranose + a soluble [acyl-carrier protein]
